Pathway: tetrahydrofolate biosynthesis
Organism: Haloferax volcanii (strain ATCC 29605 / DSM 3757 / JCM 8879 / NBRC 14742 / NCIMB 2012 / VKM B-1768 / DS2) (Halobacterium volcanii)

Class: Cofactor biosynthesis

Sub-pathway: 7,8-dihydrofolate from 2-amino-4-hydroxy-6-hydroxymethyl-7,8-dihydropteridine diphosphate and 4-aminobenzoate
Step 1 of 2: Probable bifunctional folylpolyglutamate synthase/dihydropteroate synthase, gene folCP (HVO_1088), UniProt D4GW05, EC 6.3.2.17, 2.5.1.15
  (6S)-5,6,7,8-tetrahydrofolyl-(gamma-L-Glu)(n) + L-glutamate + ATP = (6S)-5,6,7,8-tetrahydrofolyl-(gamma-L-Glu)(n+1) + ADP + phosphate + H(+) [RHEA:10580]
  (7,8-dihydropterin-6-yl)methyl diphosphate + 4-aminobenzoate = 7,8-dihydropteroate + diphosphate [RHEA:19949]
  Cofactors: Mg(2+)
  Function: Can complement an H.volcanii mutant strain that is thymidine auxotroph because it lacks the two dihydrofolate reductase genes encoded by hdrA and hdrB.

Sub-pathway: 5,6,7,8-tetrahydrofolate from 7,8-dihydrofolate
Step 1 of 1: Dihydrofolate reductase HdrA, gene hdrA (HVO_1279), UniProt P15093, EC 1.5.1.3
  (6S)-5,6,7,8-tetrahydrofolate + NADP(+) = 7,8-dihydrofolate + NADPH + H(+) [RHEA:15009] PMID:2509470
  Regulation: Activity unstable at KCl and NaCl concentrations lower than 2 M and activity increases with increasing concentrations of KCl or NaCl.
  Function: Key enzyme in folate metabolism. Catalyzes an essential reaction for de novo glycine and purine synthesis, and for DNA precursor synthesis.
